Man-GlcNAc-PP-undecaprenol (cpd34666) in ModelSEED biochemistry

formula C69H113NO17P2, charge -2, mass 1290.596; SMILES CC(=O)N[C@H]1[C@@H](OP(=O)([O-])OP(=O)([O-])OC/C=C(/C)CC/C=C(/C)CC/C=C(/C)CC/C=C(/C)CC/C=C(/C)CC/C=C(/C)CC/C=C(/C)CC/C=C(/C)CC/C=C(\C)CC/C=C(\C)CCC=C(C)C)O[C@H](CO)[C@@H](O)[C@@H]1O[C@H]1O[C@H](CO)[C@@H](O)[C@H](O)[C@@H]1O; InChIKey WZXSCLOEBAZOTJ-GYCJNRKJSA-L

Synonyms: 2-acetamido-2-deoxy-3-O-alpha-D-mannopyranosyl-1-O-{[({[(2Z,6Z,10Z,14Z,18Z,22Z,26Z,30Z,34E,38E)-3,7,11,15,19,23,27,31,35,39,43-undecamethyltetratetraconta-2,6,10,14,18,22,26,30,34,38,42-undecaen-1-yl]oxy}phosphinato)oxy]phosphinato}-alpha-D-glucopyranose; alpha-D-Man-(1->3)-alpha-D-GlcNAc-1-diphospho-ditrans,polycis-undecaprenol(2-); alpha-D-Man-(1->3)-alpha-D-GlcNAc-PP-undecaprenol; alpha-D-mannosyl-(1->3)-N-acetyl-alpha-D-glucosaminyl-di-trans,octa-cis-undecaprenyl diphosphate; alpha-D-mannosyl-(1->3)-N-acetyl-alpha-D-glucosaminyl-diphospho-ditrans,octacis-undecaprenol

MetaCyc CPD-20067; ChEBI 137168

Formed in:
- GDP-mannose + Undecaprenyl diphospho N-acetyl-glucosamine <=> GDP + H+ + Man-GlcNAc-PP-undecaprenol (rxn40767, EC 2.4.1.348)
Consumed in:
- GDP-mannose + Man-GlcNAc-PP-undecaprenol <=> GDP + H+ + Man2-GlcNAc-PP-undecaprenol (rxn42607, EC 2.4.1.349)
- 2 GDP-mannose + Man-GlcNAc-PP-undecaprenol <=> 2 GDP + 2 H+ + Man3-GlcNAc-PP-undecaprenol (rxn53473)